Complex: AFF4 super elongation complex (SEC)
Species: Homo sapiens
Database: CORUM
Description: AFF4 is a central factor required for the assembly and integrity of the ELL/P-TEFb (consisting of Cdk9 with cyclin T1, T2a orT2b)/MLL partner elongation complex. Complex subunit Cyclin-T2 is described as isoform Cyclin-T2a or Cyclin-T2b.
Functions: DNA-templated transcription elongation
Disease: The authors propose that the AFF4 super elongation complex (SEC) could be a key regulator in the pathogenesis of leukemia through many of the MLL (Mixed Lineage Leukemia) partners are found in hematological malignancies.
Cell line: 293 Flp-in-TRex cells
Purification: affinity chromatography technology; coimmunoprecipitation; molecular sieving
Reference: PMID 20159561

Subunits (11):
- MLLT3 (MLLT3 super elongation complex subunit): Protein AF-9
- ELL3 (elongation factor for RNA polymerase II 3): RNA polymerase II elongation factor ELL3
- EAF1 (ELL associated factor 1): ELL-associated factor 1
- AFF1 (ALF transcription elongation factor 1): AF4/FMR2 family member 1
- ELL2 (elongation factor for RNA polymerase II 2): RNA polymerase II elongation factor ELL2
- CCNT1 (cyclin T1): Cyclin-T1
- CDK9 (cyclin dependent kinase 9): Cyclin-dependent kinase 9
- ELL (elongation factor for RNA polymerase II): RNA polymerase II elongation factor ELL
- AFF4 (ALF transcription elongation factor 4): AF4/FMR2 family member 4
- MLLT1 (MLLT1 super elongation complex subunit): Protein ENL
- CCNT2 (cyclin T2): Cyclin-T2
